Causal activity model. Organism: Danio rerio.

1. activity of slc39a8 [PMID 30301978]
   is causally upstream of or within manganese ion transmembrane transport [PMID 30301978]

Gene products: slc39a8

Model: slc39a8 ZDB-PUB-181012-5